# pre-mRNA-splicing factor SPP2
KEGG ortholog K28512
Symbol: SPP2

## Pathways
- Spliceosome (map03040)

## Functional classification
- KEGG Orthology (KO) > Brite Hierarchies > Protein families: genetic information processing > Spliceosome
- Spliceosome > Complex B > U4/U6.U5 tri-snRNP components > U4/U6.U5 tri-snRNP related factors

## Genes in model organisms
- Saccharomyces cerevisiae (budding yeast): SPP2
- Schizosaccharomyces pombe (fission yeast): cwf28

## References
- Roy J et al. The final stages of spliceosome maturation require Spp2p that can interact with the DEAH box protein Prp2p and promote step 1 of splicing. RNA 1:375-90 (1995) PMID:7493316
